Network: p,p'-DDT to SOD/Cat-mediated ROS neutralization
KEGG network element N01390, Homo sapiens
Type: Env factor

Definition:
DDT -| SOD1

Steps:
Step 1: DDT inhibits SOD1.

Perturbants:
- C04623 (DDT)  DDT

Genes:
- SOD1; superoxide dismutase 1 (GeneID 6647)

Network maps:
- Antioxidant system (cancer) (nt06253)

Pathways:
- Chemical carcinogenesis - reactive oxygen species (hsa05208)

Diseases:
- Hepatocellular carcinoma (H00048)
- Colorectal cancer (H00020)

References:
- Jin X et al. The evaluation of p,p'-DDT exposure on cell adhesion of hepatocellular carcinoma. Toxicology 322:99-108 (2014) doi:10.1016/j.tox.2014.05.002
- Song L et al. The organochlorine p,p'-dichlorodiphenyltrichloroethane induces colorectal cancer growth through Wnt/beta-catenin signaling. Toxicol Lett 229:284-91 (2014) doi:10.1016/j.toxlet.2014.06.003
- Guyton KZ et al. Application of the key characteristics of carcinogens in cancer hazard identification. Carcinogenesis 39:614-622 (2018) doi:10.1093/carcin/bgy031
